Type: protein
Organism: Homo sapiens

Targets:
[this protein] up-regulates the activity of GNA11 by binding. PMID 35302493
[this protein] up-regulates the activity of GNA12 by binding. PMID 31142646, PMID 35302493
[this protein] up-regulates GNA13 by binding. PMID 10199825
[this protein] up-regulates the activity of GNA13 by binding. PMID 37742189, PMID 35302493
[this protein] up-regulates the activity of GNA14 by binding. PMID 35302493, PMID 31160049
[this protein] up-regulates the activity of GNA15 by binding. PMID 35302493
[this protein] up-regulates the activity of GNAI1 by binding. PMID 31142646, PMID 31160049, PMID 35302493
[this protein] up-regulates the activity of GNAI2 by binding. PMID 35302493
[this protein] up-regulates the activity of GNAI3 by binding. PMID 31160049
[this protein] up-regulates the activity of GNAL by binding. PMID 31160049
[this protein] up-regulates the activity of GNAO1 by binding. PMID 31160049, PMID 37742189, PMID 35302493
[this protein] up-regulates the activity of GNAQ by binding. PMID 31160049, PMID 35302493, PMID 31142646, PMID 37742189
[this protein] up-regulates GNAQ by binding. PMID 15475516
[this protein] up-regulates the activity of GNAS by binding. PMID 31160049, PMID 35302493
[this protein] up-regulates the activity of GNAZ by binding. PMID 35302493, PMID 31160049

Regulator: EDNRA
Identifier: P25101
Protein name: Endothelin-1 receptor